Complement component C1q complex
Organism: Homo sapiens
Complex Portal accession: CPX-1919
Also called: C1q; Complement 1q; C1QA-C1QB-C1QC complex
Assembly: Heterooctadecamer

Recognition unit of the classical pathway of complement which associates with the Ca2+ - dependent C1r(2)-C1s(2) tetramer to form C1 (CPX-1920), the first component of the classical complement system. The complex's role in C1 is the recognition of immune complexes, or other molecules, which trigger the classical pathway of the complement system. Independent of complement activation C1q appears to have additional roles in homeostasis and cellular development, superoxide (O2-) production by neutrophils, blood coagulation and neurological synapse pruning.

Properties: The complex comprises of six heterotrimeric collagen-like triple helices, formed from triplets of the A, B, and C chains, that associate in their N-terminal half to form a stalk, then diverge to form individual stems, each terminating in a C-terminal globular domain. Each of the six heterotrimeric globular heads or domains is made up of the globular domains from one A, one B, and one C chain, each of which in turn has its own ligand specificity. The six collagen-like stalks appear to be fibril-like and exist in the central region. The collagen-like region and the globular heads can independently interact with a multiplicity of biological structures including pathogen-associated and cell associated molecules, also each of the individual globular head domains is capable of independently interacting with specific ligands. Chains A and B are disulfide-linked whilst the C chain forms a disulfide bond with the C chain of the next strand. Molecular weight 460 kDa.

Gene Ontology: calcium ion binding (GO:0005509); immunoglobulin binding (GO:0019865); complement activation, classical pathway (GO:0006958); extracellular region (GO:0005576); complement component C1q complex (GO:0062167)

Components:
1. C1QA (Complement C1q subcomponent subunit A, UniProt P02745), 6 copies
2. C1QB (Complement C1q subcomponent subunit B, UniProt P02746), 6 copies
3. C1QC (Complement C1q subcomponent subunit C, UniProt P02747), 6 copies

Disease: Complement component C1q deficiency (C1QD) [MONDO:0013343]: a disorder caused by impaired activation of the complement classical pathway. It generally leads to severe immune complex disease with features of systemic lupus erythematosus and glomerulonephritis.
Reactome: R-HSA-173579, R-HSA-173588
PDB structures: 1PK6, 2wnv, 2jg8, 2jg9, 2wnu
Evidence: physical interaction evidence used in manual assertion (ECO:0000353); intact:EBI-6264878
References: PMID 28601358, PMID 22536204, PMID 20548024, PMID 29449492, PMID 18250442, PMID 31165008, PMID 27914690, PMID 26489954